FIG4: pathway-derived functional interactions
Reactome functional interaction network. Organism: Homo sapiens.

- FIG4 is acted on by [expression control] EP300.
- FIG4 is functionally linked, without direction, to [same complex] PIKFYVE, VAC14.